A glycan

## Properties
* Mass: 3683.4
* Composition: (Gal)4 (GlcNAc)6 (LFuc)1 (Man)3 (Neu5Ac)4

This glycan is (Gal)4 (GlcNAc)6 (LFuc)1 (Man)3 (Neu5Ac)4.
KEGG glycan G06349

## Cross-references
* CCSD
* GlyTouCan: G20877ZV
* JCGGDB: JCGG-STR012396
